Target: SIRT1
Organism: Homo sapiens
Identifier: Q96EB6
Protein name: NAD-dependent protein deacetylase sirtuin-1

Regulation collected from pathway and interaction resources:
- MAPK8 (Mitogen-activated protein kinase 8) activates SIRT1 [HPRD, PhosphoSite, REACH, RLIMS-P, SIGNOR, Sparser, dbPTM, iPTMnet, phosphoELM; PMID 20027304, 21540183, 22106091, 22622703, 23434668, 24296261, 29578371, 30205735, 32411327, 32683534, 15302935, 16964243, 17081983, 17924679, 18187866, 18669648, 18838864, 19007248, 19107194, 19413330, 21471201]
- TP53 (Cellular tumor antigen p53) acts on SIRT1 [BioGRID, DIP, HINT, HPRD, IntAct, REACH, SPIKE; PMID 35931247, 18235501, 18235502, 21245319, 11672523, 12006491, 15205477, 17964266, 18753379, 26134520, 16713569]
- DYRK1A (Dual specificity tyrosine-phosphorylation-regulated kinase 1A) activates SIRT1 [REACH, RLIMS-P, SIGNOR, Sparser, dbPTM, iPTMnet; PMID 20167603, 22345758, 27308401, 28549174, 33981300, 19107194, 19690332, 20027304]
- HIPK2 (Homeodomain-interacting protein kinase 2) acts on SIRT1 [PhosphoSite, REACH, RLIMS-P, Sparser, iPTMnet; PMID 19107194, 19236849, 20027304, 23754392, 34826187, 26113041, 27599530, 27689990]
- CCAR2 (Cell cycle and apoptosis regulator protein 2) inhibits (majority of sources) or activates SIRT1 [BioGRID, DIP, HINT, IntAct, KEGG, SIGNOR, Wang; PMID 33459133, 18235501, 18235502, 24126058, 28973437, 22735644]
- DYRK3 (Dual specificity tyrosine-phosphorylation-regulated kinase 3) activates SIRT1 [REACH, SIGNOR, Sparser; PMID 22345758, 27308401, 28549174, 33981300, 20167603]
- CDK1 (Cyclin-dependent kinase 1) activates SIRT1 [HPRD, NetworKIN, PhosphoSite, SIGNOR, iPTMnet; PMID 17570479, 24011073, 28756945, 19107194]
- CSNK2A1 (Casein kinase II subunit alpha) acts on SIRT1 [BioGRID, HINT, IntAct, PhosphoSite, SIGNOR, iPTMnet; PMID 20439735, 19236849, 19680552, 21968188]
- USP22 (Ubiquitin carboxyl-terminal hydrolase 22) activates SIRT1 [BioGRID, HINT, SIGNOR; PMID 28417539, 32763411, 19615732, 26049753]
- CAMKK2 (Calcium/calmodulin-dependent protein kinase kinase 2) acts on SIRT1 [PhosphoSite, REACH, Sparser, iPTMnet; PMID 34153425, 25566462, 30422362]
- RPS19BP1 (Active regulator of SIRT1) activates SIRT1 [HINT, IntAct, Lit-BM-17, SPIKE, Wang; PMID 17964266, 24681097, 23382074]
- TRIM28 (Transcription intermediary factor 1-beta) inhibits SIRT1 [HINT, Wang; PMID 18235501, 25905708, 35541916]
- BRINP1 (BMP/retinoic acid-inducible neural-specific protein 1) inhibits SIRT1 [HINT, KEGG; PMID 18235502, 22446626]
- E2F1 (Transcription factor E2F1) activates SIRT1 [HINT, IntAct, Wang; PMID 16892051, 19188449]
- HIC1 (Hypermethylated in cancer 1 protein) activates SIRT1 [BioGRID, HPRD, SPIKE, Wang; PMID 16269335, 17283066]
- JAK1 (Tyrosine-protein kinase JAK1) acts on SIRT1 [PhosphoSite, Sparser; PMID 29789426, 30875552]
- AURKA (Aurora kinase A) acts on SIRT1 [PhosphoSite, Sparser; PMID 30517871]
- CCNB1+CDK1 complex activates SIRT1 [SIGNOR; PMID 19107194]
- CDK2 (Cyclin-dependent kinase 2) activates SIRT1 [RLIMS-P, SIGNOR, Sparser; PMID 27991597]
- CHFR (E3 ubiquitin-protein ligase CHFR) inhibits SIRT1 [SIGNOR; PMID 27883020]
- CSAG3 (Chondrosarcoma-associated gene 2/3 protein) activates SIRT1 [IntAct, SIGNOR; PMID 32761762]
- CSNK2A1+CSNK2B complex activates SIRT1 [SPIKE; PMID 19680552]
- ELAVL1 (ELAV-like protein 1) activates SIRT1 [SPIKE; PMID 17317627]
- FOXL2 (Forkhead box protein L2) activates SIRT1 [SPIKE; PMID 19010791]
- MTOR (Serine/threonine-protein kinase mTOR) acts on SIRT1 [BioGRID, Sparser; PMID 21471201]
- NR0B2 (Nuclear receptor subfamily 0 group B member 2) activates SIRT1 [IntAct, SignaLink3; PMID 20375098]
- STK11 (Serine/threonine-protein kinase STK11) activates SIRT1 [SIGNOR; PMID 34216621]
- STK4 (Serine/threonine-protein kinase 4) inhibits SIRT1 [SIGNOR; PMID 21212262]
- Signalling regulators without a cited paper, each inhibits SIRT1: CRTC2 [Wang]
- Signalling regulators without a cited paper, each acts on SIRT1: PRKAA2 [iPTMnet]
- Signalling regulators without a cited paper, each activates SIRT1: TFDP1, TFDP2 [Wang]
- HIC1 (Hypermethylated in cancer 1 protein) represses transcription of SIRT1 [DoRothEA-A, ExTRI, GEREDB, PAZAR, SIGNOR, TFe, TRRUST, DoRothEA confidence A; PMID 16269335, 17638871, 19525223, 19649206, 20693263, 21277938, 22064865, 23704280]
- NFKB1 complex induces transcription of SIRT1 [DoRothEA-A, ExTRI, HTRI, TRRUST; PMID 17371260, 20421294, 20609913, 20617556, 22610349, 23161884, 23870485]
- NFKB1+NFKB2 complex induces transcription of SIRT1 [DoRothEA-A, ExTRI, HTRI, TRRUST; PMID 17371260, 20421294, 20609913, 20617556, 22610349, 23161884, 23870485]
- NFKB1+REL complex induces transcription of SIRT1 [DoRothEA-A, ExTRI, HTRI, TRRUST; PMID 17371260, 20421294, 20609913, 20617556, 22610349, 23161884, 23870485]
- NFKB1+RELA complex induces transcription of SIRT1 [DoRothEA-A, ExTRI, HTRI, TRRUST; PMID 17371260, 20421294, 20609913, 20617556, 22610349, 23161884, 23870485]
- NFKB1+RELB complex induces transcription of SIRT1 [DoRothEA-A, ExTRI, HTRI, TRRUST; PMID 17371260, 20421294, 20609913, 20617556, 22610349, 23161884, 23870485]
- NFKB2 complex induces transcription of SIRT1 [DoRothEA-A, ExTRI, HTRI, TRRUST; PMID 17371260, 20421294, 20609913, 20617556, 22610349, 23161884, 23870485]
- NFKB2+REL complex induces transcription of SIRT1 [DoRothEA-A, ExTRI, HTRI, TRRUST; PMID 17371260, 20421294, 20609913, 20617556, 22610349, 23161884, 23870485]
- NFKB2+RELA complex induces transcription of SIRT1 [DoRothEA-A, ExTRI, HTRI, TRRUST; PMID 17371260, 20421294, 20609913, 20617556, 22610349, 23161884, 23870485]
- NFKB2+RELB complex induces transcription of SIRT1 [DoRothEA-A, ExTRI, HTRI, TRRUST; PMID 17371260, 20421294, 20609913, 20617556, 22610349, 23161884, 23870485]
- REL complex induces transcription of SIRT1 [DoRothEA-A, ExTRI, HTRI, TRRUST; PMID 17371260, 20421294, 20609913, 20617556, 22610349, 23161884, 23870485]
- RELA complex induces transcription of SIRT1 [DoRothEA-A, ExTRI, HTRI, TRRUST; PMID 17371260, 20421294, 20609913, 20617556, 22610349, 23161884, 23870485]
- RELA+RELB complex induces transcription of SIRT1 [DoRothEA-A, ExTRI, HTRI, TRRUST; PMID 17371260, 20421294, 20609913, 20617556, 22610349, 23161884, 23870485]
- RELB complex induces transcription of SIRT1 [DoRothEA-A, ExTRI, HTRI, TRRUST; PMID 17371260, 20421294, 20609913, 20617556, 22610349, 23161884, 23870485]
- REL+RELA complex induces transcription of SIRT1 [DoRothEA-A, ExTRI, HTRI, TRRUST; PMID 17371260, 20421294, 20609913, 20617556, 22610349, 23161884, 23870485]
- REL+RELB complex induces transcription of SIRT1 [DoRothEA-A, ExTRI, HTRI, TRRUST; PMID 17371260, 20421294, 20609913, 20617556, 22610349, 23161884, 23870485]
- BRCA1 (Breast cancer type 1 susceptibility protein) induces transcription of SIRT1 [TRRUST; PMID 18851829, 20160719, 21407215, 9000507]
- FOXO3 (Forkhead box protein O3) induces transcription of SIRT1 [ARACNe-GTEx, ExTRI, NTNU.Curated, TRRUST, DoRothEA confidence A; PMID 15604409, 20816089, 23262029, 23525956]
- ATF4 (Cyclic AMP-dependent transcription factor ATF-4) activates (majority of sources) or inhibits SIRT1 [ExTRI, NTNU.Curated, TRRUST, DoRothEA confidence D; PMID 21801305, 22363646, 24100623]
- RELA (Transcription factor p65) induces transcription of SIRT1 [DoRothEA-A, ExTRI, HOCOMOCO, HTRI, HTRIdb, JASPAR, TRRUST, DoRothEA confidence A; PMID 15152190, 20617556, 24064732]
- SP1 (Transcription factor Sp1) induces transcription of SIRT1 [ExTRI, TRRUST; PMID 20160399, 23704280, 23843607]
- ESR1 (Estrogen receptor) induces transcription of SIRT1 [ExTRI, NTNU.Curated; PMID 21920899, 23658738]
- FOXO1 (Forkhead box protein O1) induces transcription of SIRT1 [ExTRI, NTNU.Curated; PMID 21149440, 23430617]
- JUN (Transcription factor Jun) induces transcription of SIRT1 [ExTRI, NTNU.Curated; PMID 22610349, 23161884]
- SMAD3 (SMAD family member 3) induces transcription of SIRT1 [ExTRI, NTNU.Curated; PMID 22610349, 23161884]
- BATF (Basic leucine zipper transcriptional factor ATF-like) induces transcription of SIRT1 [ExTRI, NTNU.Curated; PMID 21873234]
- CEBPA (CCAAT/enhancer-binding protein alpha) induces transcription of SIRT1 [ExTRI, NTNU.Curated, PAZAR, DoRothEA confidence D; PMID 20157332]
- CEBPB (CCAAT/enhancer-binding protein beta) represses transcription of SIRT1 [ExTRI, NTNU.Curated; PMID 23564453]
- CIITA (MHC class II transactivator) represses transcription of SIRT1 [TRRUST; PMID 22064865]
- DDIT3 (DNA damage-inducible transcript 3 protein) represses transcription of SIRT1 [TRRUST, DoRothEA confidence D; PMID 21801305]
- DDIT3 (DDIT3 upstream open reading frame protein) represses transcription of SIRT1 [TRRUST, DoRothEA confidence D; PMID 21801305]
- FOXL2 (Forkhead box protein L2) induces transcription of SIRT1 [SIGNOR, TFe, TRRUST, DoRothEA confidence A; PMID 19010791]
- GTF2I (General transcription factor II-I) induces transcription of SIRT1 [ExTRI, IntAct, TRRUST, DoRothEA confidence A; PMID 21407215]
- MYC (Myc proto-oncogene protein) induces transcription of SIRT1 [DoRothEA-A, HTRI, HTRIdb, RegNetwork, TRED, DoRothEA confidence A; PMID 12695333]
- NR3C1 (Glucocorticoid receptor) induces transcription of SIRT1 [ExTRI, NTNU.Curated; PMID 21390332]
- PPARD (Peroxisome proliferator-activated receptor delta) induces transcription of SIRT1 [ExTRI, NTNU.Curated; PMID 20160399]
- PPARG (Peroxisome proliferator-activated receptor gamma) represses transcription of SIRT1 [ExTRI, NTNU.Curated; PMID 20660480]
- SIRT1 (NAD-dependent protein deacetylase sirtuin-1) induces transcription of SIRT1 [NTNU.Curated; PMID 20660480]
- STAT6 (Signal transducer and activator of transcription 6) regulates transcription of SIRT1 [PAZAR; PMID 21828071]
- Transcription factors without a cited paper, each regulates transcription of SIRT1: FOS [KEGG, PAZAR, DoRothEA confidence D]
- hsa-miR-34a targets the mRNA of SIRT1 [miR2Disease, miRDeathDB, miRTarBase, miRecords, ncRDeathDB; PMID 18755897, 18834855, 19221490, 19461653, 20185821, 20470934, 20627091, 21297663, 21909380, 25348795, 25526086, 25585539, 25826085, 27247228, 27767101, 28236278, 32161722, 33488795, 38828289, 20424141, 22623155, 22841474, 23217387, 24249224]
- hsa-miR-199a-5p targets the mRNA of SIRT1 [miRTarBase, ncRDeathDB; PMID 23760629, 24839982, 26344589, 26945677, 34132029, 19265035, 22811431]
- hsa-miR-34a* targets the mRNA of SIRT1 [miRDeathDB, miRTarBase, ncRDeathDB; PMID 18755897, 25395581, 19221490, 20424141, 22623155, 23217387]
- hsa-miR-204-5p targets the mRNA of SIRT1 [miRTarBase, ncRDeathDB; PMID 23768087, 25998694, 27156885, 27748572, 25652855]
- hsa-miR-132 targets the mRNA of SIRT1 [miR2Disease, miRTarBase; PMID 19819989, 28383763, 32219698, 32950974]
- hsa-miR-138-5p targets the mRNA of SIRT1 [miRTarBase; PMID 22228303, 27207584, 28052003, 28236278]
- hsa-miR-22-3p targets the mRNA of SIRT1 [miRTarBase; PMID 26662303, 26912776, 31503007, 31612074]
- hsa-miR-449 targets the mRNA of SIRT1 [miRDeathDB, miRTarBase; PMID 19960022, 21418558, 26988912, 27421775]
- hsa-miR-9 targets the mRNA of SIRT1 [miRTarBase; PMID 20362537, 21720722, 27756894, 27914878]
- hsa-miR-128a targets the mRNA of SIRT1 [miRTarBase, ncRDeathDB; PMID 23492773, 32528236]
- hsa-miR-133b targets the mRNA of SIRT1 [miRTarBase; PMID 27090017, 27166997]
- hsa-miR-155* targets the mRNA of SIRT1 [miRTarBase; PMID 27646435, 33748285]
- hsa-miR-181a-5p targets the mRNA of SIRT1 [miRTarBase; PMID 22228303, 22476949]
- hsa-miR-199a* targets the mRNA of SIRT1 [ncRDeathDB; PMID 19265035, 22811431]
- hsa-miR-34b-3p targets the mRNA of SIRT1 [miRDeathDB, ncRDeathDB; PMID 18755897, 19221490]
- hsa-miR-34b;hsa-miR-34b* targets the mRNA of SIRT1 [miRDeathDB, ncRDeathDB; PMID 18755897, 19221490]
- hsa-miR-34c-3p targets the mRNA of SIRT1 [ncRDeathDB; PMID 18755897, 19221490]
- hsa-miR-34c-5p targets the mRNA of SIRT1 [ncRDeathDB; PMID 18755897, 19221490]
- hsa-miR-449b-5p targets the mRNA of SIRT1 [miRDeathDB, miRTarBase; PMID 19960022, 21418558]
- hsa-miR-92a-3p targets the mRNA of SIRT1 [miRTarBase; PMID 25550450, 33742265]
- hsa-miR-1185-1-3p targets the mRNA of SIRT1 [miRTarBase; PMID 33046442]
- hsa-miR-124-3p targets the mRNA of SIRT1 [miRTarBase; PMID 27646435]
- hsa-miR-125b targets the mRNA of SIRT1 [ncRDeathDB; PMID 23759586]
- hsa-miR-125b-1-3p targets the mRNA of SIRT1 [ncRDeathDB; PMID 23759586]
- hsa-miR-125b-2* targets the mRNA of SIRT1 [ncRDeathDB; PMID 23759586]
- hsa-miR-126 targets the mRNA of SIRT1 [miRTarBase; PMID 23877372]
- hsa-miR-1285 targets the mRNA of SIRT1 [ncRDeathDB; PMID 23492773]
- hsa-miR-1301-3p targets the mRNA of SIRT1 [miRTarBase; PMID 33987098]
- hsa-miR-139 targets the mRNA of SIRT1 [miRTarBase; PMID 37794118]
- hsa-miR-141-3p targets the mRNA of SIRT1 [miRTarBase; PMID 34868528]
- hsa-miR-142-5p targets the mRNA of SIRT1 [miRTarBase; PMID 23752207]
- hsa-miR-181a-2-3p targets the mRNA of SIRT1 [ncRDeathDB; PMID 22841474]
- hsa-miR-181b-5p targets the mRNA of SIRT1 [miRTarBase; PMID 22228303]
- hsa-miR-181c targets the mRNA of SIRT1 [miRTarBase; PMID 21720722]
- hsa-miR-204-3p targets the mRNA of SIRT1 [ncRDeathDB; PMID 25652855]
- hsa-miR-212-3p targets the mRNA of SIRT1 [miRTarBase; PMID 32950974]
- hsa-miR-27a* targets the mRNA of SIRT1 [miRTarBase; PMID 32790210]
- hsa-miR-29c targets the mRNA of SIRT1 [miRTarBase; PMID 23728341]
- hsa-miR-373-3p targets the mRNA of SIRT1 [miRTarBase; PMID 21898400]
- hsa-miR-449b-3p targets the mRNA of SIRT1 [miRDeathDB; PMID 19960022]
- hsa-miR-520c-3p targets the mRNA of SIRT1 [miRTarBase; PMID 21898400]
- hsa-miR-543 targets the mRNA of SIRT1 [miRTarBase; PMID 26612257]
- 25232708 activates SIRT1 [SIGNOR; PMID 18046409]
- Small molecules without a cited paper, each acts on SIRT1: 6918837 [CancerDrugsDB]
- Phosphorylation at Ser27 by MAPK8 [HPRD, PhosphoSite, REACH, RLIMS-P, SIGNOR, Sparser, dbPTM, phosphoELM; PMID 20027304, 22106091, 22622703, 23434668, 24296261, 29578371, 32411327, 15302935, 18838864, 19107194, 19413330]; CAMKK2 [PhosphoSite, REACH, Sparser; PMID 25566462, 30422362]; HIPK2 [PhosphoSite, REACH, RLIMS-P, Sparser; PMID 26113041]
- Phosphorylation at Ser47 by MAPK8 [HPRD, PhosphoSite, REACH, RLIMS-P, SIGNOR, Sparser, dbPTM, phosphoELM; PMID 20027304, 21540183, 22106091, 22622703, 23434668, 29578371, 30205735, 32411327, 32683534, 15302935, 16964243, 17081983, 17924679, 18187866, 18669648, 18838864, 19007248, 19107194, 21471201]; CAMKK2 [PhosphoSite, REACH, Sparser; PMID 25566462, 30422362]; CDK2 [RLIMS-P, SIGNOR, Sparser; PMID 27991597]; CDK9 [PhosphoSite, Sparser; PMID 34188177]
- Phosphorylation at Tyr280 by JAK1 [PhosphoSite, Sparser; PMID 30875552]
- Phosphorylation at Tyr301 by JAK1 [PhosphoSite, Sparser; PMID 30875552]
- Phosphorylation at Thr344 by AURKA [PhosphoSite, Sparser; PMID 30517871]
- Phosphorylation at Thr530 by DYRK1A [REACH, RLIMS-P, SIGNOR, Sparser, dbPTM; PMID 20167603, 22345758, 27308401, 28549174, 33981300, 19107194, 19690332, 20027304]; MAPK8 [HPRD, PhosphoSite, REACH, RLIMS-P, SIGNOR, Sparser; PMID 20027304, 22106091, 22622703, 23434668, 29578371, 32411327]; CDK1 [HPRD, PhosphoSite]
- Phosphorylation at Ser540 by CDK1 [PhosphoSite, SIGNOR; PMID 19107194]; CCNB1 [SIGNOR; PMID 19107194]
- Phosphorylation at Ser615 by STK11 [PhosphoSite, SIGNOR; PMID 34216621]
- Phosphorylation at Ser659 by CSNK2A1 [PhosphoSite, SIGNOR; PMID 19236849]
- Phosphorylation at Ser661 by CSNK2A1 [PhosphoSite, SIGNOR; PMID 19236849]
- Phosphorylation at Ser669 by STK11 [PhosphoSite, SIGNOR; PMID 34216621]
- Phosphorylation at Ser682 by HIPK2 [PhosphoSite, REACH, RLIMS-P, Sparser; PMID 26113041, 27599530, 27689990]
- Phosphorylation at Ser732 by STK11 [PhosphoSite, SIGNOR; PMID 34216621]
- Binding partners, no direction known: ATG7 [BioGRID, DIP, InnateDB, IntAct; PMID 18296641]; CSNK2B [IntAct, Lit-BM-17, SPIKE; PMID 21968188, 16713569]; DNMT1 [HINT, IntAct; PMID 21947282, 22094255]; HES1 [HPRD, InnateDB; PMID 12535671]; HEY2 [HPRD, SPIKE; PMID 12535671, 16189514]; JUN [BioGRID, HINT, InnateDB; PMID 18823944, 20042607, 25609649]; MYC [HINT, IntAct; PMID 21807113, 22190494]; RRP8 [HPRD, SPIKE; PMID 18485871]; SETD7 [DIP, IntAct; PMID 21245319]; SIRT1 [BioGRID, HINT; PMID 20479254, 15469825, 23311358, 24120939, 26109052]; SNW1 [IntAct, Lit-BM-17; PMID 19934264]; SREBF1 [BioGRID, HINT; PMID 20595232, 20817729]

Intercellular roles and location: intracellular, receptor
SIGNOR pathways: AMPK Signaling; Acute Myeloid Leukemia; Circadian clock
NetPath pathways: Androgen receptor (AR); Ghrelin
SignaLink pathways: JAK/STAT; Receptor tyrosine kinase; TGF